Curated chemical-gene interactions, Comparative Toxicogenomics Database
Organism: Caenorhabditis elegans

Effects on cell and tissue processes:
- the compound results in decreased hatching, in Ovum (PMID 26987796)

Compound: norflurazone (MeSH C008677)
